Pathway: UDP-N-acetyl-alpha-D-glucosamine biosynthesis
Organism: Thermus thermophilus (strain ATCC BAA-163 / DSM 7039 / HB27)

Class: Nucleotide-sugar biosynthesis

Sub-pathway: N-acetyl-alpha-D-glucosamine 1-phosphate from alpha-D-glucosamine 6-phosphate (route II)
Step 2 of 2: Bifunctional protein GlmU, gene glmU (TT_C0017), UniProt Q72LP1, EC 2.7.7.23, 2.3.1.157
  alpha-D-glucosamine 1-phosphate + acetyl-CoA = N-acetyl-alpha-D-glucosamine 1-phosphate + CoA + H(+) [RHEA:13725]
  N-acetyl-alpha-D-glucosamine 1-phosphate + UTP + H(+) = UDP-N-acetyl-alpha-D-glucosamine + diphosphate [RHEA:13509]
  Cofactors: Mg(2+)
  Location: Cytoplasm
  Function: Catalyzes the last two sequential reactions in the de novo biosynthetic pathway for UDP-N-acetylglucosamine (UDP-GlcNAc). The C-terminal domain catalyzes the transfer of acetyl group from acetyl coenzyme A to glucosamine-1-phosphate (GlcN-1-P) to produce N-acetylglucosamine-1-phosphate (GlcNAc-1-P), which is converted into UDP-GlcNAc by the transfer of uridine 5-monophosphate (from uridine 5-triphosphate), a reaction catalyzed by the N-terminal domain.
  Evidence for the pathway: by sequence model

Sub-pathway: UDP-N-acetyl-alpha-D-glucosamine from N-acetyl-alpha-D-glucosamine 1-phosphate
Step 1 of 1: Bifunctional protein GlmU, gene glmU (TT_C0017), UniProt Q72LP1, EC 2.7.7.23, 2.3.1.157
  alpha-D-glucosamine 1-phosphate + acetyl-CoA = N-acetyl-alpha-D-glucosamine 1-phosphate + CoA + H(+) [RHEA:13725]
  N-acetyl-alpha-D-glucosamine 1-phosphate + UTP + H(+) = UDP-N-acetyl-alpha-D-glucosamine + diphosphate [RHEA:13509]
  Cofactors: Mg(2+)
  Location: Cytoplasm
  Evidence for the pathway: by sequence model
